Protein complexes predicted from mass spectrometry experiments, hu.MAP 3.0, confidence level 1 of 6 (1 is the highest)
Organism: Homo sapiens

Complex 04240.1: CARM1, TICAM1
Complex 04241.1: PRDX2, PRDX1, PRDX4
Complex 04242.1: ALDH2, CLPP
Complex 04243.1: SLC14A1, ATP11C
Complex 04244.1: ATP5MC1, TMEM245, GPR35
Complex 04245.1: FAM184A, DNAJC27
Complex 04246.1: C6orf132, BAIAP2
Complex 04247.1: TMEM200A, BET1L, FHOD1
Complex 04248.1: SYNGR1, O60224, DMRTB1
Complex 04249.1: HPRT1, PRTFDC1
Complex 04250.1: CDH12, CDH24
Complex 04251.1: GPSM2, INSC, ZUP1, SCNM1
Complex 04252.1: DCBLD1, PCDH18, PCDH12
Complex 04253.1: PLRG1, BCAS2, LINS1
Complex 04254.1: ANGPTL7, TXNDC11, LHFPL1
Complex 04255.1: RBM47, RBMS2, RPUSD4
Complex 04256.1: MPDZ, YAP1, AMOT, AMOTL1, PALS1, CRB3, AMOTL2
Complex 04257.1: FAM86B2, ARHGEF40
Complex 04258.1: G3BP1, CAPRIN1
Complex 04259.1: C2CD2L, TMTC2, PCDHB8, PCDHB10, PCDHB9, PCDHB3
Complex 04260.1: COX7A1, CYCS, PLGRKT
Complex 04261.1: GOT1, ANXA8L1
Complex 04262.1: PRRG1, ILDR1, HECW2
Complex 04263.1: CORO1A, CORO1B
Complex 04264.1: RIOX2, HIRIP3
Complex 04265.1: PLPP1, PLPP3, PLPP2
Complex 04266.1: HRAS, OTUD3
Complex 04267.1: FGL2, ZNF282
Complex 04268.1: PABPN1, GPALPP1
Complex 04269.1: OXT, SHC1, RFFL
Complex 04270.1: CLMB, ADO
Complex 04271.1: ZNF213, ZNF263, SCAND1
Complex 04272.1: NIPSNAP2, SQSTM1
Complex 04273.1: USP10, TMA16, G3BP2
Complex 04274.1: SYNCRIP, KHDRBS3
Complex 04275.1: CCDC60, DUSP15, FAM204A
Complex 04276.1: RABGGTB, INPP5A, PGBD5, RABGGTA, RAB7B, PPP1R16A
Complex 04277.1: PFKM, PFKL, PFKP, ABCF2
Complex 04278.1: DNAL1, CAMSAP1, MFHAS1
Complex 04279.1: STARD3NL, GPR108
